Regulon: MetR regulon
Species: Haemophilus somnus 2336
Database: RegPrecise 3
Biological process: Methionine biosynthesis
Effector: Homocysteine
Regulator family: LysR
Regulator locus tag: HSM_1538
Regulog: MetR - Pasteurellales
Regulator type: Transcription factor
Regulation mode: repressor (activator)
Size: 3 genes in 3 operons
Method: comparative genomics reconstruction; positions are relative to the first gene's start codon

Regulated operons:
- metF. Sites: ACAAAAAAATTTCAT at -199 (score 4.5); ATGAATTTAATTCAT at -111 (score 5.5). Genes: metF (HSM_1047): 5,10-methylenetetrahydrofolate reductase (EC 1.5.1.20).
- glyA. Site: ATGAAATTTTTTCAT at -112 (score 5.4). Genes: glyA (HSM_0382): Serine hydroxymethyltransferase (EC 2.1.2.1).
- metE. Site: ATTAATTTTTTTCAT at -129 (score 5.2). Genes: metE (HSM_1293): 5-methyltetrahydropteroyltriglutamate--homocysteine methyltransferase (EC 2.1.1.14).
